Reaction: UTP + alpha-D-Glucose 1-phosphate <-> Diphosphate + UDP-D-glucose (SABIO-RK)

Arabidopsis thaliana: UDP-N-acetylglucosamine diphosphorylase (EC 2.7.7.23).
  UTP + alpha-D-Glucose 1-phosphate => UDP-D-glucose + Diphosphate; rate law Michaelis-Menten; recombinant; pH 7.6, 37 °C; kcat/Km(alpha-D-Glucose 1-phosphate) 310 M^-1 s^-1, concentration(unknown compound) 1.2e-08 M, concentration(UTP) 0.001 M, concentration(alpha-D-Glucose 1-phosphate) 2e-05 to 0.004 M, Km(alpha-D-Glucose 1-phosphate) 0.000928 M, concentration(Mg2+) 0.005 M
Arabidopsis thaliana: UTP---glucose-1-phosphate uridylyltransferase (EC 2.7.7.9), UGP3 (F4IY62). Source: A chloroplastic UDP-glucose pyrophosphorylase from Arabidopsis is the committed enzyme for the first step of sulfolipid biosynthesis (PMID 19286968).
  alpha-D-Glucose 1-phosphate + UTP => UDP-D-glucose + Diphosphate; cofactor Mg2+; rate law Michaelis-Menten; recombinant; pH 7.8, 30 °C; concentration(UTP) 0.01 M, concentration(Mg2+) 0.01 M, Km(alpha-D-Glucose 1-phosphate) 0.00024 M, concentration(alpha-D-Glucose 1-phosphate) 0 to 0.01 M
  alpha-D-Glucose 1-phosphate + UTP => Diphosphate + UDP-D-glucose; cofactor Mg2+; rate law Michaelis-Menten; recombinant; pH 7.8, 30 °C; concentration(alpha-D-Glucose 1-phosphate) 0.01 M, concentration(UTP) 0 to 0.01 M, concentration(Mg2+) 0.01 M, Km(UTP) 3.1e-05 M
Homo sapiens: UTP---glucose-1-phosphate uridylyltransferase (EC 2.7.7.9).
  alpha-D-Glucose 1-phosphate + UTP => UDP-D-glucose + Diphosphate; rate law Michaelis-Menten; recombinant; pH 8, 25 °C; Km(UTP) 0.000563 to 0.000692 ± 0.000243 M, concentration(alpha-D-Glucose 1-phosphate) 0.001 M, concentration(UTP) 3e-05 to 0.001 M
  alpha-D-Glucose 1-phosphate + UTP => Diphosphate + UDP-D-glucose; rate law Michaelis-Menten; recombinant; pH 8, 25 °C; concentration(UTP) 0.001 M, concentration(alpha-D-Glucose 1-phosphate) 5e-05 to 0.001 M, Km(alpha-D-Glucose 1-phosphate) 0.000172 to 0.000174 ± 3e-05 M
  Diphosphate + UDP-D-glucose => alpha-D-Glucose 1-phosphate + UTP; rate law Competitive product inhibition; recombinant; pH 8, 25 °C; concentration(Diphosphate) 0.001 M, concentration(UDP-D-glucose) 2.5e-05 to 0.0002 M, Ki(UTP) 0.000477 ± 4.1e-05 M, Km(UDP-D-glucose) 3.1e-05 to 5.5e-05 ± 9e-06 M, concentration(UTP) 0 to 0.003 M
Homo sapiens: UTP---glucose-1-phosphate uridylyltransferase (EC 2.7.7.9), UGP2 (Q16851). Source: Uridine diphosphate glucose pyrophosphorylase. IV. Crystallization and properties of the enzyme from human liver (PMID 5427280).
  alpha-D-Glucose 1-phosphate + UTP => Diphosphate + UDP-D-glucose; tissue liver; concentration(Enzyme) 4e-06 katal l^-1, concentration(Diphosphate) 2.9e-07 M, concentration(UDP-D-glucose) 3.1e-07 M, concentration(UTP) 7.9e-07 M, Keq 0.15 to 0.16, concentration(alpha-D-Glucose 1-phosphate) 7.7e-07 M
  alpha-D-Glucose 1-phosphate + UTP => UDP-D-glucose + Diphosphate; tissue liver; rate law Michaelis-Menten; Km(alpha-D-Glucose 1-phosphate) 9.5e-05 M
  UTP + alpha-D-Glucose 1-phosphate => Diphosphate + UDP-D-glucose; tissue liver; rate law Michaelis-Menten; Km(UTP) 4.8e-05 M
  UDP-D-glucose + Diphosphate => UTP + alpha-D-Glucose 1-phosphate; tissue liver; rate law Michaelis-Menten; Km(UDP-D-glucose) 5e-05 M
  UDP-D-glucose + Diphosphate => UTP + alpha-D-Glucose 1-phosphate; tissue liver; rate law Hill Cooperativity; Hill coefficient(Diphosphate) 2.5, concentration(Diphosphate) 0 to 0.0002 M, S_half(Diphosphate) 0.00021 to 0.00026 M
  UDP-D-glucose + Diphosphate => alpha-D-Glucose 1-phosphate + UTP; tissue liver; inhibited by UDP; rate law Competitive inhibition; Ki(UDP) 0.0001 M
Homo sapiens: UTP---glucose-1-phosphate uridylyltransferase (EC 2.7.7.9), UGP2 (Q16851). Source: The importance of conserved residues in human liver UDPglucose pyrophosphorylase (PMID 8612650).
  UDP-D-glucose + Diphosphate => UTP + alpha-D-Glucose 1-phosphate; tissue liver; rate law Michaelis-Menten; recombinant; pH 8, 25 °C; Km(UDP-D-glucose) 3.1e-05 to 5.5e-05 ± 9e-06 M, concentration(UDP-D-glucose) 1.5e-05 to 0.001 M, concentration(Diphosphate) 0.001 M
  Diphosphate + UDP-D-glucose => UTP + alpha-D-Glucose 1-phosphate; tissue liver; rate law Michaelis-Menten; recombinant; pH 8, 25 °C; concentration(Diphosphate) 5e-05 to 0.001 M, Km(Diphosphate) 0.000172 to 0.00021 ± 2.5e-05 M, concentration(UDP-D-glucose) 0.001 M
  alpha-D-Glucose 1-phosphate + UTP => UDP-D-glucose + Diphosphate; tissue liver; Km(alpha-D-Glucose 1-phosphate) 0.000195 ± 2.5e-05 M
  UTP + alpha-D-Glucose 1-phosphate => UDP-D-glucose + Diphosphate; tissue liver; Km(alpha-D-Glucose 1-phosphate) 0.000136 ± 8e-06 M
  UDP-D-glucose + Diphosphate => alpha-D-Glucose 1-phosphate + UTP; tissue liver; Km(Diphosphate) 0.000121 to 0.000166 ± 1.6e-05 M
  UTP + alpha-D-Glucose 1-phosphate => Diphosphate + UDP-D-glucose; tissue liver; Km(UTP) 0.000458 ± 3.2e-05 M
  UTP + alpha-D-Glucose 1-phosphate => Diphosphate + UDP-D-glucose; tissue liver; Km(alpha-D-Glucose 1-phosphate) 0.000449 ± 6.4e-05 M
  UTP + alpha-D-Glucose 1-phosphate => Diphosphate + UDP-D-glucose; tissue liver; Km(UTP) 0.00049 ± 9.7e-05 M
  alpha-D-Glucose 1-phosphate + UTP => UDP-D-glucose + Diphosphate; tissue liver; Km(alpha-D-Glucose 1-phosphate) 0.000163 ± 1.3e-05 M
  UDP-D-glucose + Diphosphate => UTP + alpha-D-Glucose 1-phosphate; tissue liver; Km(Diphosphate) 0.0002 to 0.000223 ± 1.8e-05 M
  Diphosphate + UDP-D-glucose => alpha-D-Glucose 1-phosphate + UTP; tissue liver; Ki(UTP) 0.000381 ± 2.3e-05 M, Km(UDP-D-glucose) 3.9e-05 to 4.7e-05 ± 3e-06 M
  Diphosphate + UDP-D-glucose => alpha-D-Glucose 1-phosphate + UTP; tissue liver; Ki(UTP) 0.000411 ± 2.7e-05 M, Km(UDP-D-glucose) 3.1e-05 to 5.4e-05 ± 5e-06 M
Homo sapiens: UTP---glucose-1-phosphate uridylyltransferase (EC 2.7.7.9), UGP2 (Q16851). Source: Sequence differences between human muscle and liver cDNAs for UDPglucose pyrophosphorylase and kinetic properties of the recombinant enzymes expressed in Escherichia coli (PMID 8631325).
  alpha-D-Glucose 1-phosphate + UTP => Diphosphate + UDP-D-glucose; tissue skeletal muscle; rate law Sequential ordered; recombinant; pH 8, 25 °C; Km(UTP) 0.000917 ± 0.000147 M, Ki(UTP) 0.000979 ± 8e-05 M, Km(alpha-D-Glucose 1-phosphate) 0.000404 ± 5.1e-05 M
  Diphosphate + UDP-D-glucose => UTP + alpha-D-Glucose 1-phosphate; tissue skeletal muscle; rate law Sequential ordered; recombinant; pH 8, 25 °C; concentration(Diphosphate) 0.0001 to 0.002 M, concentration(UDP-D-glucose) 1.5e-05 to 0.0003 M, Km(Diphosphate) 0.000384 ± 3.6e-05 M, Ki(UDP-D-glucose) 5.2e-05 ± 8e-06 M, Km(UDP-D-glucose) 6.3e-05 ± 6e-06 M
  UTP + alpha-D-Glucose 1-phosphate => Diphosphate + UDP-D-glucose; tissue skeletal muscle; rate law Sequential ordered; recombinant; pH 8, 25 °C; Km(alpha-D-Glucose 1-phosphate) 0.000207 ± 2.8e-05 M, Km(UTP) 0.000301 ± 1.5e-05 M, Ki(UTP) 0.000216 ± 2.1e-05 M
  UDP-D-glucose + Diphosphate => alpha-D-Glucose 1-phosphate + UTP; tissue skeletal muscle; rate law Michaelis-Menten; recombinant; pH 8, 25 °C; Km(UDP-D-glucose) 4.1e-05 ± 2e-06 M
  UTP + alpha-D-Glucose 1-phosphate => UDP-D-glucose + Diphosphate; tissue liver; rate law Sequential ordered; recombinant; pH 8, 25 °C; Km(alpha-D-Glucose 1-phosphate) 0.000172 ± 1e-05 M, Ki(UTP) 0.000643 ± 4.7e-05 M, Km(UTP) 0.000563 ± 0.000115 M
  Diphosphate + UDP-D-glucose => UTP + alpha-D-Glucose 1-phosphate; tissue liver; rate law Sequential ordered; recombinant; pH 8, 25 °C; Ki(UDP-D-glucose) 1.3e-05 ± 4e-06 M, Km(UDP-D-glucose) 4.9e-05 ± 4e-06 M, Km(Diphosphate) 0.000166 ± 1.3e-05 M
  UTP + alpha-D-Glucose 1-phosphate => UDP-D-glucose + Diphosphate; tissue liver; rate law Michaelis-Menten; recombinant; pH 8, 25 °C; Km(UTP) 0.000419 ± 3.2e-05 M
Solanum tuberosum: UTP---glucose-1-phosphate uridylyltransferase (EC 2.7.7.9).
  alpha-D-Glucose 1-phosphate + UTP => Diphosphate + UDP-D-glucose; rate law Michaelis-Menten; recombinant; pH 7.5, 37 °C; Vmax 0.007483 mol s^-1 g^-1, concentration(unknown compound) 1.667e-07 to 8.334e-07 katal l^-1, Km(alpha-D-Glucose 1-phosphate) 0.00083 M, concentration(alpha-D-Glucose 1-phosphate) 5e-05 to 0.001 M
  Diphosphate + UDP-D-glucose => UTP + alpha-D-Glucose 1-phosphate; rate law Michaelis-Menten; recombinant; pH 8, 37 °C; Vmax 0.002683 mol s^-1 g^-1, Km(UDP-D-glucose) 0.00068 M, concentration(UDP-D-glucose) 1e-05 to 0.0025 M, concentration(unknown compound) 1.667e-07 to 8.334e-07 katal l^-1
  Diphosphate + UDP-D-glucose => UTP + alpha-D-Glucose 1-phosphate; rate law Michaelis-Menten; recombinant; pH 8, 37 °C; Km(Diphosphate) 0.00056 M, concentration(Diphosphate) 1e-05 to 0.0025 M, concentration(unknown compound) 1.667e-07 to 8.334e-07 katal l^-1, Vmax 0.004183 mol s^-1 g^-1
Solanum tuberosum: UTP---glucose-1-phosphate uridylyltransferase (EC 2.7.7.9), P19595. Source: Physicochemical and kinetic properties of unique isozymes of UDP-Glc pyrophosphorylase that are associated with resistance to sweetening in cold-stored potato tubers (PMID 12872480).
  UTP + alpha-D-Glucose 1-phosphate => UDP-D-glucose + Diphosphate; tissue tuber; cofactor Mg2+; rate law Michaelis-Menten; pH 8.5, 37 °C; Vmax 0.001127 mol s^-1 g^-1, Km(UTP) 0.00054 M, concentration(alpha-D-Glucose 1-phosphate) 0.003 M, concentration(Mg2+) 0.008 M, concentration(UTP) 5e-05 to 0.0025 M, concentration(unknown compound) 1.667e-07 to 8.334e-07 katal l^-1
  alpha-D-Glucose 1-phosphate + UTP => UDP-D-glucose + Diphosphate; tissue tuber; cofactor Mg2+; rate law Michaelis-Menten; pH 8.5, 37 °C; concentration(unknown compound) 1.667e-07 to 8.334e-07 katal l^-1, concentration(alpha-D-Glucose 1-phosphate) 0.003 M, concentration(UTP) 5e-05 to 0.0025 M, Vmax 0.002135 mol s^-1 g^-1, concentration(Mg2+) 0.008 M, Km(UTP) 0.00016 M
  UTP + alpha-D-Glucose 1-phosphate => Diphosphate + UDP-D-glucose; tissue tuber; cofactor Mg2+; rate law Michaelis-Menten; pH 8.5, 37 °C; concentration(unknown compound) 1.667e-07 to 8.334e-07 katal l^-1, concentration(UTP) 0.005 M, concentration(alpha-D-Glucose 1-phosphate) 5e-05 to 0.0025 M, Km(alpha-D-Glucose 1-phosphate) 0.00083 M, Vmax 0.001933 mol s^-1 g^-1, concentration(Mg2+) 0.008 M
  alpha-D-Glucose 1-phosphate + UTP => Diphosphate + UDP-D-glucose; tissue tuber; cofactor Mg2+; rate law Michaelis-Menten; pH 8.5, 37 °C; Vmax 0.0004617 mol s^-1 g^-1, concentration(UTP) 0.005 M, Km(alpha-D-Glucose 1-phosphate) 0.00016 M, concentration(unknown compound) 1.667e-07 to 8.334e-07 katal l^-1, concentration(Mg2+) 0.008 M, concentration(alpha-D-Glucose 1-phosphate) 5e-05 to 0.0025 M
  alpha-D-Glucose 1-phosphate + UTP => UDP-D-glucose + Diphosphate; tissue tuber; cofactor Mg2+; rate law Competitive product inhibition; pH 8, 37 °C; concentration(UTP) 0.005 M, concentration(Mg2+) 0.008 M, concentration(unknown compound) 1.667e-07 to 8.334e-07 katal l^-1, concentration(alpha-D-Glucose 1-phosphate) 0.003 M, Ki(UDP-D-glucose) 3.2e-05 M, concentration(UDP-D-glucose) 5e-06 to 5e-05 M
  UTP + alpha-D-Glucose 1-phosphate => UDP-D-glucose + Diphosphate; tissue tuber; cofactor Mg2+; rate law Competitive product inhibition; pH 7, 37 °C; concentration(alpha-D-Glucose 1-phosphate) 0.003 M, Ki(UDP-D-glucose) 1.3e-05 M, concentration(unknown compound) 1.667e-07 to 8.334e-07 katal l^-1, concentration(UTP) 0.005 M, concentration(Mg2+) 0.008 M, concentration(UDP-D-glucose) 5e-06 to 5e-05 M
Solanum tuberosum: UTP---glucose-1-phosphate uridylyltransferase (EC 2.7.7.9), P19595. Source: Regulation of UDP-glucose pyrophosphorylase isozyme UGP5 associated with cold-sweetening resistance in potatoes (PMID 17996328).
  alpha-D-Glucose 1-phosphate + UTP => UDP-D-glucose + Diphosphate; rate law Michaelis-Menten; recombinant; pH 7.5, 37 °C; concentration(unknown compound) 1.667e-07 to 8.334e-07 katal l^-1, Km(UTP) 0.00022 M, concentration(UTP) 0.0001 to 0.003 M, Vmax 0.0034 mol s^-1 g^-1